PPFIBP1 (PTPRF interacting protein, binding protein 1 (liprin beta 1))
Signalling relations curated in SPIKE. Organism: Homo sapiens.

Interacts with: PPFIA1 (IP) [PMID 16713569]; YWHAB (Y2H) [PMID 17145710]; YWHAG (Y2H) [PMID 15324660, 17145710, 17353931]; YWHAZ [PMID 15161933]; YWHAQ (Y2H) [PMID 17145710, 17353931]; SFN [PMID 15778465]